tRNA modification and maturation

Organism: Bacillus subtilis 168
Source: SubtiWiki functional category

Parent categories: Information processing > Protein synthesis, modification and degradation > Translation

Genes and their functions:
- cca (BSU_22450): tRNA modification
   product: tRNA nucleotidyltransferase
   EC: 2.7.7.25
   reaction: tRNA precursor + ATP + 2 CTP => tRNA with 3' CCA end + 3 diphosphate (according to UniProt)
   essential: yes
- cspR (BSU_08930): translation
   product: tRNA (Um34/Cm34) 2'-O-methyltransferase
   EC: 2.1.1.-
   reaction: catalyzes the methyl transfer from S-adenosyl-L-methionine to tRNA(Leu)(CAA) and tRNA(Leu)(UAA) isoacceptors [PMID 23804755]; cytidine34 in tRNA + S-adenosyl-L-methionine => 2'-O-methylcytidine34 in tRNA + H+ + S-adenosyl-L-homocysteine (according to UniProt); 5-carboxymethylaminomethyluridine34 in tRNALeu + S-adenosyl-L-methionine => 5-carboxymethylaminomethyl-2'-O-methyluridine34 in tRNALeu + H+ + S-adenosyl-L-homocysteine (according to UniProt)
   cofactors: S-adenosyl-homocysteine [PMID 40794868]
- dusB1 (BSU_00810): tRNA maturation
   product: major tRNA-dihydrouridine synthase B
   reaction: 5,6-dihydrouridine in tRNA + NAD+ => uridine in tRNA + H+ + NADH [PMID 38682613]; 5,6-dihydrouridine in tRNA + NADP+ => uridine in tRNA + H+ + NADPH [PMID 38682613]
   cofactors: FMN [PMID 38682613]
- dusB2 (BSU_08030): tRNA modification
   product: tRNA-dihydrouridine synthase 2
   reaction: 5,6-dihydrouridine in tRNA + NAD+ → uridine in tRNA + H+ + NADH [PMID 38682613]; 5,6-dihydrouridine in tRNA + NADP+ → uridine in tRNA + H+ + NADPH [PMID 38682613]
   cofactors: FMN [PMID 38682613]
- fmt (BSU_15730): formylation of Met-tRNA(fMet)
   product: methionyl-tRNA formyltransferase
   EC: 2.1.2.9
   reaction: (6S)-10-formyltetrahydrofolate + L-methionyl-tRNAfMet => (6S)-5,6,7,8-tetrahydrofolate + H+ + N-formyl-L-methionyl-tRNAfMet (according to UniProt)
- folD (BSU_24310): formylation of Met-tRNA(fMet)
   product: methylenetetrahydrofolate dehydrogenase (NADP)
   EC: 1.5.1.5
   reaction: (6R)-5,10-methylene-5,6,7,8-tetrahydrofolate + NADP+ => 5,10-methenyltetrahydrofolate + NADPH (according to UniProt); 5,10-methenyltetrahydrofolate + H2O => (6S)-10-formyltetrahydrofolate + H+ (according to UniProt)
   localization: cytoplasm (according to Swiss-Prot)
- folE (BSU_22780): biosynthesis of folate and queuosine
   product: GTP cyclohydrolase IA
   EC: 3.5.4.16
   reaction: GTP + H2O => 7,8-dihydroneopterin 3'-triphosphate + formate + H+ (according to UniProt)
   cofactors: zinc-dependent enzyme [PMID 19767425]
   effectors: the interaction with ZagA/ZTP facilitates the supply of zinc to FolE under conditions of zinc limitation, and thus enzymatic activity [PMID 31132310]
   essential: yes
- folEB (BSU_03340): biosynthesis of folate and queuosine
   product: zinc-independent GTP cyclohydrolase IB
   EC: 3.5.4.16
   reaction: GTP + H2O => 7,8-dihydroneopterin 3'-triphosphate + formate + H+ (according to UniProt)
   cofactors: activated by a variety of divalent cations [PMID 19767425]
- gidA (BSU_41010): tRNA modification
   product: part of 5-carboxymethylaminomethyluridine-tRNA synthase complex (with thdF)
   reaction: (s2U34 in tRNA) + GTP + FAD + CH2-THF + NADH => 5-carboxymethylaminomethyl-2- thiouridine [PMID 36181794, 38050996]
   cofactors: FAD (according to UniProt)
   localization: cytoplasm (according to Swiss-Prot)
- miaA (BSU_17330): tRNA modification
   product: tRNA isopentenylpyrophosphate transferase
   EC: 2.5.1.8
   reaction: adenosine37 in tRNA + dimethylallyl diphosphate => diphosphate + N6-dimethylallyladenosine37 in tRNA (according to UniProt)
- mnmL (BSU_30480): tRNA modification
   reaction: 5-carboxymethylaminomethyl-2- thiouridine => 5-aminomethyl-(2-thio)uridine [PMID 38551342]; synthesis of mnm5s2U at the Wobble base position (U34) in tRNAs [PMID 38551342]
   cofactors: 4 Fe- 4S cluster [PMID 29292548]
- mnmM (BSU_30490): tRNA modification at U34
   product: SAM-dependent class I 5-aminomethyl-2-thiouridine methyltransferase
   reaction: modification of tRNA at U34, conversion of 5-aminomethyl-(2-thio)uridine to 5-methylaminomethyl-(2-thio)uridine [PMID 36762482]
   cofactors: SAM [PMID 24637210]
- nifZ (BSU_29590): biosynthesis of 4-thiouridine in tRNA
   product: cysteine desulfurase
   reaction: removes sulfuryl group from cysteine and transfers it to thiI [PMID 22773787]; [sulfur carrier]-H + L-cysteine => [sulfur carrier]-SH + L-alanine (according to UniProt)
   cofactors: PLP
- pnpA (BSU_16690): DNA repair, competence development, RNA degradation
   product: polynucleotide phosphorylase (PNPase)
   EC: 2.7.7.8
   reaction: 3'-5' exoribonuclease, RNase; PNPase degrades the trp mRNA from RNA-TRAP complex; degradation of the slrA mRNA from the 3' end, through the rho-dependent terminator [PMID 26857544]; involved in double-strand break (DSB) repair via homologous recombination (HR) or non-homologous end-joining (NHEJ) [PMID 21859751]; degrades ssDNA (3' - 5') (stimulated by recA, inhibited by ssbA) [PMID 21859751]; can polymerize ssDNA at a free 3' OH end, stimulated by recN [PMID 21859751]; phosphate + RNA(n+1) => ribonucleoside 5'-diphosphate + RNA(n) (according to UniProt)
   localization: cytoplasm (homogeneous) [PMID 27708634]
- queA (BSU_27720): tRNA modification
   product: S-adenosylmethionine tRNA ribosyltransferase
   reaction: 7-aminomethyl-7-carbaguanosine34 in tRNA + S-adenosyl-L-methionine => adenine + epoxyqueuosine34 in tRNA + H+ + L-methionine (according to UniProt)
- queC (BSU_13720): tRNA modification
   reaction: 7-carboxy-7-deazaguanine + ATP + NH4+ => 7-cyano-7-deazaguanine + ADP + H+ + H2O + phosphate (according to UniProt)
- queD (BSU_13730): tRNA modification
   product: 6-pyruvoyltetrahydropterin synthase
   reaction: 7,8-dihydroneopterin 3'-triphosphate + H2O => 6-carboxy-5,6,7,8-tetrahydropterin + acetaldehyde + 2 H+ + triphosphate (according to UniProt)
- queE (BSU_13740): tRNA modification
   product: 7-carboxy-7-deazaguanine (CDG) synthase
   reaction: radical-mediated ring rearrangement required to convert 6-carboxy-5,6,7,8-tetrahydropterin (CPH4) into 7-carboxy-7-deazaguanine (CDG) [PMID 29303575]
   cofactors: Fe-S cluster [PMID 29292548]; S-adenosyl-L-methionine, Mg(2+) [PMID 23194065]
- queF (BSU_13750): tRNA modification
   product: nitrile reductase
   EC: 1.7.1.13
   reaction: 7-aminomethyl-7-carbaguanine + 2 NADP+ => 7-cyano-7-deazaguanine + 3 H+ + 2 NADPH (according to UniProt)
   cofactors: NADPH [PMID 28300774]
   modification: active site Cys55 is S-bacillithiolated by NaOCl stress [PMID 22938038]; disulfide formation between the catalytic Cys55 and conserved Cys99 protects the protein from irreversible oxidation [PMID 28300774]
   localization: cytoplasm (according to Swiss-Prot)
- queG (BSU_08910): synthesis of queuosine, tRNA modification
   product: epoxyqueuosine reductase
   reaction: conversion of epoxyqueuosine to queuosine [PMID 21502530]; AH2 + epoxyqueuosine34 in tRNA = A + H2O + queuosine34 in tRNA (according to UniProt)
   cofactors: cobalamin; Fe-S cluster [PMID 21502530]
- rnpA (BSU_41050): cleavage of precursor sequences from the 5 ends of pre-tRNAs
   product: protein component of RNase P (substrate specificity)
   EC: 3.1.26.5
   reaction: Endonucleolytic cleavage of RNA, removing 5'-extranucleotides from tRNA precursor (according to UniProt); 5' end maturation of tmRNA [PMID 25402410]
   kinetics: KD (rnpA-rnpB interaction): 40 nM [PMID 15337847]
   essential: yes
- rnpB (BSU_misc_RNA_35): cleavage of precursor sequences from the 5 ends of pre-tRNAs
   product: RNA component of ribonuclease P (RNase P) (catalytic subunit, ribozyme)
   reaction: processing of tRNAs; Effectors of RNA activity; rnpM [PMID 38050972]; additional information; KD (rnpA-rnpB interaction): 40 nM [PMID 15337847]; KD (rnpM-rnpB interaction): 460 pM [PMID 38050972]
   essential: yes
- rnpM (BSU_16610): control of tRNA maturation
   product: modulator of RNase P
   reaction: binds to the RNA component (rnpB) of RNase P to limit its activity [PMID 38050972]
   kinetics: KD (rnpM-rnpB interaction): 460 pM [PMID 38050972]
- rnr (BSU_33610): nonspecific degradation of rRNA
   product: exoribonuclease RNase R (EC 3.1.-.-)
   reaction: 3'-5'-exoribonuclease; Exonucleolytic cleavage in the 3'- to 5'-direction to yield nucleoside 5'-phosphates (according to UniProt)
- rnz (BSU_23840): processing of CCA-less tRNA precursors
   product: endoribonuclease Z
   EC: 3.1.26.11
   reaction: Endonucleolytic cleavage of RNA, removing extra 3' nucleotides from tRNA precursor, generating 3' termini of tRNAs. A 3'-hydroxy group is left at the tRNA terminus and a 5'-phosphoryl group is left at the trailer molecule (according to UniProt); 3' end maturation of tmRNA [PMID 25402410]
   essential: yes
- rph (BSU_28370): 3-5 exoribonuclease
   product: RNase PH (EC 2.7.7.56)
   EC: 2.7.7.56
   reaction: major player in the exonucleolytic maturation of CCA-containing tRNA precursors [PMID 15983136]; responsible for endonucleolytic cleavage of scRNA (scr) [PMID 17576666]; phosphate + tRNA(n+1) => ribonucleoside 5'-diphosphate + tRNA(n) (according to UniProt)
- tgt (BSU_27710): tRNA modification
   product: tRNA-guanine transglycosylase
   EC: 2.4.2.29
   reaction: 7-aminomethyl-7-carbaguanine + guanosine34 in tRNA => 7-aminomethyl-7-carbaguanosine34 in tRNA + guanine (according to UniProt)
   localization: cytosol(according to UniProt)
- thdF (BSU_41020): tRNA modification
   product: part of 5-carboxymethylaminomethyluridine-tRNA synthase complex (with gidA)
   reaction: Binds and hydrolyzes GTP and readily exchanges GDP for GTP; (s2U34 in tRNA) + GTP + FAD + CH2-THF + NADH => 5-carboxymethylaminomethyl-2- thiouridine [PMID 36181794, 38050996]
   localization: cytoplasm (according to Swiss-Prot)
- thiI (BSU_29580): biosynthesis of 4-thiouridine in tRNA
   product: sulfuryl transferase
   reaction: receives a sulfuryl group from nifZ and transfers it to uridine  at position 8 of tRNA  [PMID 22773787]; [ThiI sulfur-carrier protein]-S-sulfanyl-L-cysteine +  uridine in tRNA + ATP + H+ + 2 reduced [2Fe-2S]-[ferredoxin] => [ThiI sulfur-carrier protein]-L-cysteine +  4-thiouridine in tRNA + AMP + diphosphate + 2 oxidized [2Fe-2S]-[ferredoxin] (according to UniProt); [sulfur-carrier protein ThiS]-C-terminal Gly-Gly-AMP + AH2 + S-sulfanyl-L-cysteinyl-[cysteine desulfurase] => [sulfur-carrier protein ThiS]-C-terminal Gly-NH-CH2-C(O)SH + A + AMP + H+ + L-cysteinyl-[cysteine desulfurase] (according to UniProt)
   localization: cytoplasm (according to Swiss-Prot)
- tilS (BSU_00670): tRNA modification, control of ftsH expression
   product: tRNAIle-lysidine synthetase
   EC: 6.3.4.19
   reaction: modifies C34 at the wobble position of tRNA2Ile to lysidine; ATP + cytidine34 in tRNAIle2 + L-lysine => AMP + diphosphate + H+ + lysidine34 in tRNAIle2 (according to UniProt)
   localization: Cytoplasm (Homogeneous) [PMID 16479537]
   essential: yes
- tmcAL (BSU_15060): acetylation of elongator tRNAMet
   product: tRNAMet cytidine acetate ligase
   reaction: acetylation of the first position of the anticodon (position 34) of elongator tRNAMet [PMID 30150682]; acetate + ATP + cytidine34 in elongator tRNAMet => AMP + diphosphate + N4-acetylcytidine34 in elongator tRNAMet (according to UniProt)
- trmB (BSU_29900): tRNA modification
   product: tRNA (m7G46) methyltransferase
   EC: 2.1.1.33
   reaction: guanosine46 in tRNA + S-adenosyl-L-methionine => N7-methylguanosine46 in tRNA + S-adenosyl-L-homocysteine (according to UniProt)
   cofactors: S-adenosylmethionine [PMID 16600901]
- trmD (BSU_16030): tRNA modification
   product: tRNA methyltransferase
   EC: 2.1.1.31
   reaction: guanosine37 in tRNA + S-adenosyl-L-methionine => H+ + N1-methylguanosine37 in tRNA + S-adenosyl-L-homocysteine (according to UniProt)
   localization: cytoplasm (according to Swiss-Prot)
   essential: yes
- trmFO (BSU_16130): tRNA modification
   product: tRNA:m(5)U-54 methyltransferase
   EC: 2.1.1.74
   reaction: catalyzes the folate-dependent C(5)-methylation of uridine at position 54 in the TpsiC loop of tRNA; (6R)-5,10-methylene-5,6,7,8-tetrahydrofolate + FADH2 + uridine54 in tRNA => (6S)-5,6,7,8-tetrahydrofolate + 5-methyluridine54 in tRNA + FAD + H+ (according to UniProt)
   cofactors: FAD, methylene-THF [PMID 24228791]
   localization: cytoplasm (according to Swiss-Prot)
- trmK (BSU_25180): tRNA modification
   product: tRNA:m1A22 methyl transferase
   reaction: Catalyzes the S-adenosyl-L-methionine-dependent formation of N1-methyladenine at position 22 (m1A22) in tRNA [PMID 18420655]; adenosine22 in tRNA + S-adenosyl-L-methionine => H+ + N1-methyladenosine22 in tRNA + S-adenosyl-L-homocysteine [PMID 18420655]
   cofactors: SAM [PMID 30931478]
   modification: phosphorylation on Ser-48 [PMID 17218307]
   localization: cytoplasm (according to UniProt)
- trmN6 (BSU_00340): tRNA modification
   product: tRNA methyltransferase
- trmR (BSU_27360): introduction of 5-methoxyuridine modification in tRNA (U34)
   product: tRNA wobble uridine modifying methyltransferase
   reaction: methylation of (5-hydroxyuridine) ho5U containing tRNA to 5-methoxyuridine (mo5U) [PMID 29982645]; 5-hydroxyuridine34 in tRNA + S-adenosyl-L-methionine => 5-methoxyuridine34 in tRNA + H+ + S-adenosyl-L-homocysteine (according to UniProt)
   cofactors: SAM [PMID 29982645]
- trmU (BSU_27500): tRNA modification
   product: tRNA (5-methylaminomethyl-2-thiouridylate) methyltransferase
   EC: 2.8.1.-
   reaction: 2-thiouridine (s2U) modification of the wobble position in glutamate, glutamine and lysine tRNA molecules (together with trmU) [PMID 25825430]; U34 in tRNA + L-cysteine + ATP => (s2U34 in tRNA) + alanine + AMP + ppi [PMID 25825430]
   localization: cytoplasm(according to UniProt)
   essential: yes
- truA (BSU_01480): tRNA modification
   product: pseudouridylate synthase I
   EC: 5.4.99.12
   reaction: tRNA uridine38-40 => tRNA pseudouridine38-40 (according to UniProt)
- truB (BSU_16660): tRNA modification
   product: tRNA pseudouridine 55 synthase
   reaction: uridine55 in tRNA => pseudouridine55 in tRNA (according to UniProt)
- tsaB (BSU_05920): tRNA modification
   product: tRNA modification enzyme
   reaction: biosynthesis of the threonylcarbamoyladenosine (t6A) residue at position 37 of ANN-decoding tRNAs using L-threonylcarbamoyl-AMP (tsaB-tsaD-tsaE) [PMID 23072323, 21183954]
   localization: cytoplasm (according to UniProt)
   essential: yes
- tsaC (BSU_36950): tRNA modification
   product: L-threonylcarbamoyl-AMP synthase
   EC: 2.7.7.87
   reaction: conversion of L-threonine, bicarbonate/CO2 and ATP to give the intermediate L-threonylcarbamoyl-AMP (TC-AMP) and pyrophosphate as products [PMID 23072323]; biosynthesis of the hypermodified base threonylcarbamoyladenosine (t(6)A), a universal modification found at position 37 of ANN decoding tRNAs, which imparts a unique structure to the anticodon loop enhancing its binding to ribosomes in vitro (shown for the corresponding E. coli protein YrdC) [PMID 19287007]; ATP + hydrogencarbonate + L-threonine => diphosphate + H2O + L-threonylcarbamoyladenylate (according to UniProt)
- tsaD (BSU_05940): tRNA modification
   product: tRNA modification enzyme
   EC: 2.3.1.234
   reaction: biosynthesis of the threonylcarbamoyladenosine (t6A) residue at position 37 of ANN-decoding tRNAs using L-threonylcarbamoyl-AMP (tsaB-tsaD-tsaE) [PMID 23072323, 21183954]; adenosine37 in tRNA + L-threonylcarbamoyladenylate => AMP + H+ + N6-L-threonylcarbamoyladenosine37 in tRNA (according to UniProt)
   modification: in vitro phosphorylated by tsaE [PMID 28890133]
   localization: cytoplasm (according to UniProt)
   essential: yes
- tsaE (BSU_05910): control of tRNA modification
   product: protein kinase involved in tRNA modification
   reaction: biosynthesis of the threonylcarbamoyladenosine (t6A) residue at position 37 of ANN-decoding tRNAs using L-threonylcarbamoyl-AMP (tsaB-tsaD-tsaE) [PMID 23072323, 21183954]; autophosphorylation on Ser-60, Thr-55, Thr-62, and Thr-64 [PMID 28890133]; phosphorylation of tsaD [PMID 28890133]
   cofactors: Mg2+ [PMID 28890133]
   kinetics: K(M) for ATP: 60 myM, V(max) 10 nmol/min  [PMID 19246765]
   modification: autophosphorylation on Ser-60, Thr-55, Thr-62, and Thr-64 [PMID 28890133]
   localization: cytoplasm with the exception of the nucleoid region  [PMID 19246765]
- yaaJ (BSU_00180): tRNA modification
   product: tRNA specific adenosine deaminase
   reaction: Catalyzes the deamination of adenosine to inosine at the wobble position 34 of tRNA(Arg2) (according to UniProt); adenosine34 in tRNA + H+ + H2O => inosine34 in tRNA + NH4+ (according to UniProt)
- yjbO (BSU_11620): RNA modification
   product: pseudouridylate synthase
   reaction: uridine in RNA => ψ-uridine at position 31 in several tRNAs [PMID 32629984]
- yloN (BSU_15750): RNA modification
   product: tRNA methyltransferase
   reaction: methylates C-2 in A2503 in 23S rRNA and A37 in tRNA [PMID 23752511]; adenosine2503 in 23S rRNA + 2 reduced [2Fe-2S]-[ferredoxin] + 2 S-adenosyl-L-methionine => 2-methyladenosine2503 in 23S rRNA + 5'-deoxyadenosine + L-methionine + 2 oxidized [2Fe-2S]-[ferredoxin] + S-adenosyl-L-homocysteine (according to UniProt); adenosine37 in tRNA + 2 reduced [2Fe-2S]-[ferredoxin] + 2 S-adenosyl-L-methionine => 2-methyladenosine37 in tRNA + 5'-deoxyadenosine + L-methionine + 2 oxidized [2Fe-2S]-[ferredoxin] + S-adenosyl-L-homocysteine (according to UniProt)
   cofactors: Fe-S cluster [PMID 29292548]
   localization: cytoplasm (according to Swiss-Prot)
- ymcB (BSU_17010): tRNA maturation
   product: tRNA methylthiotransferase
   reaction: modifies N(6)-isopentenyladenosine (i(6)A) to 2-methylthio-N(6)-isopentenyladenosine (ms(2)i(6)A) in tRNA [PMID 20472640]; [sulfur carrier]-SH + AH2 + N6-dimethylallyladenosine37 in tRNA + 2 S-adenosyl-L-methionine => 2-methylsulfanyl-N6-dimethylallyladenosine37 in tRNA + 5'-deoxyadenosine + [sulfur carrier]-H + A + 2 H+ + L-methionine + S-adenosyl-L-homocysteine (according to UniProt)
   cofactors: Fe-S cluster [PMID 29292548]
   localization: cytoplasm (according to Swiss-Prot)
- yqeV (BSU_25430): tRNA maturation
   product: tRNA methylthiotransferase
   reaction: modification of N(6)-threonylcarbamoyladenosine (t(6)A) to 2-methylthio-N(6)-threonylcarbamoyladenosine (ms(2)t(6)A) in tRNA [PMID 27913733, 20472640]; [sulfur carrier]-SH + AH2 + N6-L-threonylcarbamoyladenosine37 in tRNA + 2 S-adenosyl-L-methionine => 2-methylsulfanyl-N6-L-threonylcarbamoyladenosine37 in tRNA + 5'-deoxyadenosine + [sulfur carrier]-H + A + 2 H+ + L-methionine + S-adenosyl-L-homocysteine (according to UniProt)
   cofactors: 2 Fe-S clusters [PMID 20584901]
   localization: cytoplasm (according to Swiss-Prot)
- yrrN (BSU_27350): introduction of 5-methoxyuridine modification in tRNA (U34)
   product: tRNA uridine hydroxylase
   reaction: hydroxylation of U34 in tRNA to give 5-hydroxyuridine (ho5U) (in complex with yrrO) with prephenate as hydroxyl donor, ho5U is the precursor for 5-methoxyuridine modification (by trmR) [PMID 31358606]
- yrrO (BSU_27340): introduction of 5-methoxyuridine modification in tRNA (U34)
   product: tRNA uridine hydroxylase
   reaction: hydroxylation of U34 in tRNA to give 5-hydroxyuridine (ho5U) (in complex with yrrN) with prephenate as hydroxyl donor, ho5U is the precursor for 5-methoxyuridine modification (by trmR)  [PMID 31358606]
- yrvM (BSU_27540): tRNA modification
   product: 2-methylthio-N6-threonylcarbamoyladenosine cyclase
   reaction: catalyzes ATP-dependent dehydration of 2-methylthio N6-threonylcarbamoyladenosine (t6A) to form  2-methylthio cyclic N6-threonylcarbamoyladenosine (ms2ct6A )  [PMID 27913733, 23242255]
- yrvO (BSU_27510): tRNA modification
   product: cysteine desulfurase
   EC: 2.8.1.7
   reaction: 2-thiouridine (s2U) modification of the wobble position in glutamate, glutamine and lysine tRNA molecules (together with trmU) [PMID 25825430]; U34 in tRNA + L-cysteine + ATP => (s2U34 in tRNA) + alanine + AMP + ppi [PMID 25825430]
   cofactors: PLP [PMID 38187551]
   modification: phosphorylated on Arg-385 [PMID 22517742]
   essential: yes
